Pathway figure: Gastric organoids from different stem cells
Paper: Organoid models: applications and research advances in gastric cancer. Rui Ling, et al. Front Oncol. 2026 Apr 17;16(NA). PMC13169162, F3
Candidate Homo sapiens genes, from OCR of the figure and alias matching: PSC, LGR5, EGF

Caption: Gastric organoids from different stem cells. Gastric organoids are generated via two distinct pathways, each characterized by specific technical trade-offs and biological advantages for research and clinical translation. The pluripotent stem cell (PSC) strategy involves multi-stage induction: Induced PSCs (iPSCs) are treated with activin A for endoderm induction, followed by bone morphogenetic protein (BMP) inhibitors, fibroblast growth factor (FGF), Wnt agonists, and retinoic acid to mimic embryonic development. Although this pathway requires a significant modeling time frame of 1 to 2 months, it offers superior biological complexity by differentiating into epithelial cells and various stromal cells (e.g., smooth muscle cells and fibroblasts). Consequently, the PSC strategy is the preferred model for developmental biology and studies of the complex gastric niche. In contrast, the adult stem cell (ASC) strategy relies on the direct expansion of tissue-resident stem cells. These can be isolated via invasive methods, such as endoscopic biopsies or surgical resections, which provide high structural similarity to adult tissue, or through less invasive liquid biopsies (e.g., ascites or circulating tumor cells) that allow for dynamic monitoring of disease progression. The ASC pathway is highly efficient, typically requiring only 1 to 2 weeks to obtain stable models. Although limited to epithelial-derived cell populations (e.g., principal and parietal cells), ASC-derived patient-derived organoids (PDOs) exhibit greater proliferative capacity and genetic stability, making them the gold standard for high-throughput drug screening and personalized oncology. After enzymatic dissociation, cells from both pathways are embedded in Matrigel and supplemented with essential niche factors, epidermal growth factor (EGF), noggin, and R-spondin, to form mature organoids expressing markers such as leucine-rich repeat-containing G protein-coupled receptor 5 (Lgr5) and tumor necrosis factor receptor superfamily member 19. By intersecting these technical choices with clinical needs, researchers can select the optimal model (i.e., PSC-derived organoids for mechanistic studies of tissue morphogenesis, or ASC-derived PDOs to restore tumor heterogeneity) and identify patient-specific therapeutic targets
